pseudopaline (cpd34244) in ModelSEED biochemistry

formula C15H20N4O8-2, charge -2, mass 384.345; SMILES O=C([O-])CCC([NH2+][C@@H](CC[NH2+][C@@H](Cc1c[nH]cn1)C(=O)[O-])C(=O)[O-])C(=O)[O-]; InChIKey RLSXUJSGKUUKFH-DVRYWGNFSA-L

MetaCyc CPD-21436; ChEBI 143198

Consumed in:
- H2O + NADP + pseudopaline <=> NADPH + 2-Oxoglutarate + 2 H+ + (2S)-2-amino-4-{[(1S)-1-carboxy-2-(1H-imidazol-4-yl)ethyl]amino}butanoate (rxn45895)
- H2O + NAD + pseudopaline <=> NADH + 2-Oxoglutarate + 2 H+ + (2S)-2-amino-4-{[(1S)-1-carboxy-2-(1H-imidazol-4-yl)ethyl]amino}butanoate (rxn54731)